FAD biosynthesis in Halorubrum lacusprofundi (strain ATCC 49239 / DSM 5036 / JCM 8891 / ACAM 34)

Class: Cofactor biosynthesis

Sub-pathway: FAD from FMN
Step 1 of 1: FAD synthase, gene ribL (Hlac_2406), UniProt B9LSN4, EC 2.7.7.2
  FMN + ATP + H(+) = FAD + diphosphate [RHEA:17237]
  Cofactors: a divalent metal cation
  Evidence for the pathway: by sequence model
